iCstr1197FB23 (BioModels MODEL2304270003): One carbon pool by folate
Organism: Corynebacterium striatum
15 reactions and 13 genes.

reaction | equation | compartment | EC | gene rule | PMID
Aminomethyltransferase | 5-Formyltetrahydrofolate + H+ -> H2O + 5,10-Methenyltetrahydrofolate | default | 2.1.2.10 | I6J27_07140 | -
Methenyltetrahydrofolate cyclohydrolase | H2O + 5,10-Methenyltetrahydrofolate <-> 10-Formyltetrahydrofolate + H+ | default | 1.5.1.15, 3.5.4.9 | I6J27_09580 or I6J27_13590 | -
Phosphoribosylaminoimidazolecarboxamide formyltransferase | 10-Formyltetrahydrofolate + 5-Amino-1-(5-Phospho-D-ribosyl)imidazole-4-carboxamide <-> 5-Formamido-1-(5-phospho-D-ribosyl)imidazole-4-carboxamide + 5,6,7,8-Tetrahydrofolate | default | 2.1.2.3 | I6J27_11960 | -
Dihydrofolate reductase | 7,8-Dihydrofolate + H+ + Nicotinamide adenine dinucleotide phosphate - reduced <-> Nicotinamide adenine dinucleotide phosphate + 5,6,7,8-Tetrahydrofolate | default | 1.5.1.3 | - | -
Formate-tetrahydrofolate ligase | ATP + Formate + 5,6,7,8-Tetrahydrofolate -> 10-Formyltetrahydrofolate + ADP + Phosphate | default | 6.3.4.3 | I6J27_09580 | -
Phosphoribosylglycinamide formyltransferase | 10-Formyltetrahydrofolate + N1-(5-Phospho-D-ribosyl)glycinamide <-> N2-Formyl-N1-(5-phospho-D-ribosyl)glycinamide + H+ + 5,6,7,8-Tetrahydrofolate | default | 2.1.2.2 | I6J27_11965 or I6J27_04695 | -
Glycine cleavage complex | S Aminomethyldihydrolipoylprotein CH6NS2X + 5,6,7,8-Tetrahydrofolate -> Dihydrolipolprotein H2S2X + 5,10-Methylenetetrahydrofolate + Ammonium | default | 2.1.2.10 | I6J27_07140 or (I6J27_07135 and I6J27_07140) | -
Glycine hydroxymethyltransferase, reversible | L-Serine + 5,6,7,8-Tetrahydrofolate <-> Glycine + H2O + 5,10-Methylenetetrahydrofolate | default | 2.1.2.1 | I6J27_11415 | -
Methylenetetrahydrofolate dehydrogenase (NADP) | 5,10-Methylenetetrahydrofolate + Nicotinamide adenine dinucleotide phosphate <-> 5,10-Methenyltetrahydrofolate + Nicotinamide adenine dinucleotide phosphate - reduced | default | 1.5.1.5 | I6J27_13590 | -
5,10-methylenetetrahydrofolate reductase (NADH) | H+ + 5,10-Methylenetetrahydrofolate + Nicotinamide adenine dinucleotide - reduced -> 5-Methyltetrahydrofolate + Nicotinamide adenine dinucleotide | default | 1.5.1.20 | I6J27_03140 | -
Methionine synthase | 5-Methyltetrahydrofolate + L-Homocysteine -> L-Methionine + 5,6,7,8-Tetrahydrofolate | default | 2.1.1.13 | I6J27_03135 | -
5 10 methylenetetrahydrofolatereductase  NADPH | H+ + 5,10-Methylenetetrahydrofolate + Nicotinamide adenine dinucleotide phosphate - reduced -> 5-Methyltetrahydrofolate + Nicotinamide adenine dinucleotide phosphate | default | 1.5.1.20 | I6J27_03140 | -
Thymidylate synthase | DUMP + 5,10-Methylenetetrahydrofolate -> 7,8-Dihydrofolate + DTMP | default | 2.1.1.45 | I6J27_12110 | -
Thymidylate synthase (FAD dependent) | DUMP + H+ + 5,10-Methylenetetrahydrofolate + Nicotinamide adenine dinucleotide phosphate - reduced -> DTMP + Nicotinamide adenine dinucleotide phosphate + 5,6,7,8-Tetrahydrofolate | default | 2.1.1.148 | I6J27_08120 | -
5 formethyltetrahydrofolate cyclo ligase | 5-Formyltetrahydrofolate + ATP -> ADP + 5,10-Methenyltetrahydrofolate + Phosphate | default | 6.3.3.2 | I6J27_11835 | -

Genes: I6J27_11960, I6J27_07140, I6J27_11835, I6J27_09580, I6J27_11965, I6J27_04695, I6J27_07135, I6J27_11415, I6J27_03135, I6J27_13590, I6J27_03140, I6J27_12110, I6J27_08120